Reaction: S-adenosyl-L-homocysteine (MNXM1102167) + H(+) (MNXM1) + 2-Polyprenyl-6-methoxyphenol (MNXM736937) = S-adenosyl-L-methionine (MNXM1363767) + 2-Polyprenyl-6-hydroxyphenol (MNXM739369)
Mass and charge balanced.

The same reaction in each source database:
- KEGG: 2-Polyprenyl-6-hydroxyphenol + S-Adenosyl-L-methionine <=> 2-Polyprenyl-6-methoxyphenol + S-Adenosyl-L-homocysteine

Names: S-adenosyl-L-methionine:2-polyprenyl-6-hydroxyphenol 6-O-methyltransferase; S-adenosyl-L-methionine:3-(all-trans-polyprenyl)benzene-1,2-diol 2-O-methyltransferase; 2-polyprenyl-6-hydroxyphenol methylase
EC numbers: 2.1.1.222 (2-polyprenyl-6-hydroxyphenol methylase)
Source identifiers: KEGG R08769
MetaNetX MNXR151931
